MNXR100174: UDP-D-glucuronate:galactosylgalactosylxylose glucuronosyltransferase, Golgi apparatus

Reaction: UDP (MNXM1102128) + Chondroitin sulfate/heparan sulfate linkage region (GlcA-(Gal)2-Xyl-L-Ser (protein)) (MNXM147451) = (Gal)2-Xyl-L-Ser (protein) (MNXM1104073) + UDP-alpha-D-glucuronate (MNXM1104890)
Not balanced or not checked.
Compounds:
- UDP (MNXM1102128; chebi:58223), C9H11N2O12P2, charge -3, SMILES O=C1C=CN([C@@H]2O[C@H](COP(=O)([O-])OP(=O)([O-])[O-])[C@@H](O)[C@H]2O)C(=O)N1
- Chondroitin sulfate/heparan sulfate linkage region (GlcA-(Gal)2-Xyl-L-Ser (protein)) (MNXM147451; biggM:cs_hs_linkage)
- (Gal)2-Xyl-L-Ser (protein) (MNXM1104073; biggM:l2xser), C21H34N2O17*2, charge 0, SMILES [*]NC(=O)[C@H](CO[C@@H]1OC[C@@H](O[C@@H]2O[C@H](CO)[C@H](O)[C@H](O[C@@H]3O[C@H](CO)[C@H](O)[C@H](O)[C@H]3O)[C@H]2O)[C@H](O)[C@H]1O)NC([*])=O
- UDP-alpha-D-glucuronate (MNXM1104890; chebi:58052), C15H19N2O18P2, charge -3, SMILES O=C1C=CN([C@@H]2O[C@H](COP(=O)([O-])OP(=O)([O-])O[C@H]3O[C@H](C(=O)[O-])[C@@H](O)[C@H](O)[C@H]3O)[C@@H](O)[C@H]2O)C(=O)N1

The same reaction in each source database:
- BiGG GLCATg (UDP-D-glucuronate:galactosylgalactosylxylose glucuronosyltransferase, Golgi apparatus): H+ + Chondroitin sulfate/heparan sulfate linkage region (GlcA-(Gal)2-Xyl-L-Ser (protein)) + UDP C9H11N2O12P2 = (Gal)2-Xyl-L-Ser (protein) + UDP-D-glucuronate
